Optophysiology: Illuminating cell physiology with optogenetics
Optophysiology: Illuminating cell physiology with optogenetics. Peng Tan, et al. Physiol Rev. 2022 Jul 1;102(3):1263-1325. PMC8993538, F12

Optogenetic regulation of cell-cell communications. A: self-assembly of MDA-MB-231 breast cancer cells can be achieved by using a CRY2-CIBN photodimerization pair separately expressed on the cell membrane. Blue light stimulation induces MDA-MB-231 cell cluster formation. B: optogenetic regulation of integrin interaction with the extracellular matrix (ECM). Under 660-nm light, OptoIntegrin (PIF6-fused to the extracellular domain of the β-subunit of integrin αVβ3) interacts with glass-coated OptoMatrix (glass surface-bound PhyB) to trigger integrin-ECM engagement-induced RAS-ERK activation and mechanosensory YAP1 activation. C: OptoBax-induced cell apoptosis upon exposure to blue light by translocating CRY2-BAX to interact with mitochondrion-anchored CIB to trigger mitochondrial outer membrane permeabilization (MOMP) and cell death. The resulting active matrix metalloproteinases (MMPs) cleave pro-EGF ligands on the apoptotic cells, which then triggers an ERK/Akt wave to support cell survival over hours through EGFR signaling in the healthy neighbors that could last for 5–15 min. D: activation of Ras-ERK signaling in Opto-SOS (PIF-SOScat binds to membrane-targeted PhyB upon 660-nm illumination)-expressing sender cells triggers a paracrine pathway by secreting STAT3-activating factors, such as IL-6, while simultaneously inhibiting autocrine pathways to prevent self-activation of STAT3. See glossary for abbreviations. Image created with BioRender.com and used with permission.

Candidate Homo sapiens genes, from OCR of the figure and alias matching: CRY2, CIB1, SAMD9L, BAX, EGFR, STAT3, YAP1
